Target: FXYD4
Organism: Homo sapiens
Identifier: P59646
Protein name: FXYD domain-containing ion transport regulator 4

Regulation collected from pathway and interaction resources:
- FOXP3 (Forkhead box protein P3) regulates transcription of FXYD4 [HTRIdb; PMID 20554955]
- Binding partners, no direction known: NR3C2 [KEGG]

Intercellular roles and location: ion channel, plasma membrane, plasma membrane transmembrane, transmembrane, transmembrane predicted, transporter